Formaldehyde degradation: steps and enzymes across species

Class: One-carbon metabolism. Curated in 45 organisms.

Sub-pathway: formate from formaldehyde (H(4)MPT route)
Step 1 of 5:
- 5,6,7,8-tetrahydromethanopterin hydro-lyase (EC 4.2.1.147), 1 protein: 5,6,7,8-tetrahydromethanopterin + formaldehyde = 5,10-methylenetetrahydromethanopterin + H2O
Step 2 of 5:
- Bifunctional protein MdtA (EC 1.5.1.-, 1.5.1.5), 1 protein: 5,10-methylenetetrahydromethanopterin + NADP(+) = 5,10-methenyl-5,6,7,8-tetrahydromethanopterin + NADPH; (6R)-5,10-methylene-5,6,7,8-tetrahydrofolate + NADP(+) = (6R)-5,10-methenyltetrahydrofolate + NADPH
- NAD(P)-dependent methylenetetrahydromethanopterin dehydrogenase (EC 1.5.1.-), 1 protein: 5,10-methylenetetrahydromethanopterin + NAD(+) = 5,10-methenyl-5,6,7,8-tetrahydromethanopterin + NADH; 5,10-methylenetetrahydromethanopterin + NADP(+) = 5,10-methenyl-5,6,7,8-tetrahydromethanopterin + NADPH
Step 3 of 5:
- Methenyltetrahydromethanopterin cyclohydrolase (EC 3.5.4.27), 15 proteins: 5,10-methenyl-5,6,7,8-tetrahydromethanopterin + H2O = N(5)-formyl-5,6,7,8-tetrahydromethanopterin + H(+)
Step 4 of 5:
- Formylmethanofuran--tetrahydromethanopterin formyltransferase (EC 2.3.1.101), 3 proteins: N-formylmethanofuran + 5,6,7,8-tetrahydromethanopterin + H(+) = N(5)-formyl-5,6,7,8-tetrahydromethanopterin + methanofuran
- Formyltransferase/hydrolase complex subunit D (EC 2.3.1.101), 1 protein: N-formylmethanofuran + 5,6,7,8-tetrahydromethanopterin + H(+) = N(5)-formyl-5,6,7,8-tetrahydromethanopterin + methanofuran
- Formyltransferase/hydrolase complex Fhc subunit A (EC 3.5.1.-), 1 protein: N-formylmethanofuran + H2O = methanofuran + formate
- Formyltransferase/hydrolase complex Fhc subunit B, 1 protein
- Formyltransferase/hydrolase complex Fhc subunit C, 1 protein

Sub-pathway: formate from formaldehyde (glutathione route)
Step 1 of 3:
- Putative glutathione-dependent formaldehyde-activating enzyme (EC 4.4.1.22), 16 proteins: S-(hydroxymethyl)glutathione = glutathione + formaldehyde
- Glutathione-dependent formaldehyde-activating enzyme (EC 4.4.1.22), 14 proteins: S-(hydroxymethyl)glutathione = glutathione + formaldehyde
